Organism: Nostoc sp. (strain PCC 7120 / SAG 25.82 / UTEX 2576)

Sub-pathway: L-seryl-tRNA(Sec) from L-serine and tRNA(Sec)
Step 1 of 1: Serine--tRNA ligase, gene serS (all3976), UniProt Q8YQ59, EC 6.1.1.11
  tRNA(Ser) + L-serine + ATP = L-seryl-tRNA(Ser) + AMP + diphosphate + H(+) [RHEA:12292]
  tRNA(Sec) + L-serine + ATP = L-seryl-tRNA(Sec) + AMP + diphosphate + H(+) [RHEA:42580]
  Location: Cytoplasm
  Function: Catalyzes the attachment of serine to tRNA(Ser). Is also able to aminoacylate tRNA(Sec) with serine, to form the misacylated tRNA L-seryl-tRNA(Sec), which will be further converted into selenocysteinyl-tRNA(Sec).
  Evidence for the pathway: by sequence model

Pathway: selenocysteinyl-tRNA(Sec) biosynthesis (aminoacyl-trna biosynthesis) in Nostoc sp. (strain PCC 7120 / SAG 25.82 / UTEX 2576).
